Curated chemical-gene interactions, Comparative Toxicogenomics Database
Organism: Rattus norvegicus

Interactions in context:
- the compound inhibits the reaction [Sarin analog results in decreased activity of ACHE protein] (PMID 23123249)
- the compound inhibits the reaction [VX-agent analog results in decreased activity of ACHE protein] (PMID 23123249)

Compound: Pyridinium Compounds (MeSH D011726)
